Paraquat
Gallus gallus, Comparative Toxicogenomics Database, MeSH D010269

Interactions in context:
- BCL2L1 protein results in decreased susceptibility to Paraquat (PMID 15475374)
- LYZ protein results in decreased susceptibility to Paraquat (PMID 16317028)
